iYali: genome-scale metabolic model of Yarrowia lipolytica

The model has 1924 reactions, 1671 metabolites and 848 genes. Metabolites by compartment: cytoplasm 576, mitochondrion 282, extracellular 166, peroxisome 123, endoplasmic reticulum membrane 103, endoplasmic reticulum 89, lipid particle 79, Golgi 71, cell envelope 49, nucleus 46, mitochondrial membrane 36, vacuole 18, vacuolar membrane 17, Golgi membrane 16.

Subsystems (reactions, genes):
- Reactions with no subsystem: 657, 181
- Exchange and demand reactions: 159, 0
- Sphingolipid metabolism: 80, 10
- Pyrimidine metabolism: 77, 29
- Peroxisome: 59, 19
- Valine, leucine and isoleucine degradation: 47, 21
- Purine metabolism: 47, 36
- Fatty acid metabolism: 41, 22
- Glycerophospholipid metabolism: 40, 26
- Terpenoid backbone biosynthesis: 32, 12
- Aminoacyl-tRNA biosynthesis: 31, 30
- Inositol phosphate metabolism: 30, 11
- Tyrosine metabolism: 26, 11
- Phosphatidylinositol signaling system: 25, 8
- Pyruvate metabolism: 25, 26
- Steroid biosynthesis: 25, 19
- Nicotinate and nicotinamide metabolism: 22, 15
- Phenylalanine, tyrosine and tryptophan biosynthesis: 20, 13
- Starch and sucrose metabolism: 19, 26
- beta-Alanine metabolism: 19, 11
- Glycerolipid metabolism: 19, 25
- One carbon pool by folate: 17, 11
- Sulfur metabolism: 16, 35
- Pentose phosphate pathway: 15, 12
- Biosynthesis of secondary metabolites: 15, 10
- Valine, leucine and isoleucine biosynthesis: 14, 9
- Porphyrin and chlorophyll metabolism: 14, 13
- Glycolysis: 13, 7
- Thiamine metabolism: 13, 7
- Model specific: 12, 0
- Pentose and glucuronate interconversions: 12, 13
- Alkane metabolism: 12, 13
- Fatty acid elongation: 11, 2
- Ubiquinone and other terpenoid-quinone biosynthesis: 10, 11
- Pantothenate and CoA biosynthesis: 10, 10
- Glyoxylate and dicarboxylate metabolism: 10, 16
- Oxidative phosphorylation: 10, 27
- Histidine metabolism: 9, 6
- Cysteine and methionine metabolism: 9, 12
- Riboflavin metabolism: 9, 8
- Tryptophan metabolism: 9, 10
- Selenocompound metabolism: 9, 9
- Glycine, serine and threonine metabolism: 9, 7
- Folate biosynthesis: 8, 5
- Vitamin B6 metabolism: 8, 4
- Glutathione metabolism: 8, 11
- Glycosylphosphatidylinositol (GPI)-anchor biosynthesis: 7, 9
- Transport, ER membrane to vacuolar membrane: 7, 0
- Transport, ER membrane to cell envelope: 7, 0
- Transport, extracellular: 7, 2
- Fructose and mannose metabolism: 6, 6
- Transport, ER membrane to lipid particle: 6, 0
- Lysine biosynthesis: 5, 3
- Amino sugar and nucleotide sugar metabolism: 5, 13
- Lysine degradation: 5, 5
- Autophagy - yeast: 5, 1
- Transport, ER membrane to Golgi membrane: 5, 0
- Arginine and proline metabolism: 4, 1
- Biotin metabolism: 4, 5
- Biosynthesis of antibiotics: 4, 3
- Meiosis - yeast: 4, 3
- Transport, ER membrane to mitochondrial membrane: 4, 0
- Propanoate metabolism: 3, 3
- RNA degradation: 3, 2
- Galactose metabolism: 3, 2
- Nitrogen metabolism: 3, 3
- Transport, ER membrane: 3, 0
- Transport, lipid particle: 3, 0
- Atrazine degradation: 2, 3
- Various types of N-glycan biosynthesis: 2, 5
- Monobactam biosynthesis: 2, 2
- Phosphonate and phosphinate metabolism: 2, 2
- N-Glycan biosynthesis: 2, 2
- Taurine and hypotaurine metabolism: 2, 2
- Carbapenem biosynthesis: 2, 2
- MAPK signaling pathway - yeast: 2, 1
- Citrate cycle (TCA cycle): 2, 4
- Carbon metabolism: 2, 2
- Phagosome: 2, 13
- Transport, envelope: 2, 0
- Transport, nucleus: 2, 0
- Transport, mitochondrial membrane: 2, 0
- Transport, peroxisome: 2, 3
- Synthesis and degradation of ketone bodies: 2, 2
- Other types of O-glycan biosynthesis: 1, 3
- Sulfur relay system: 1, 2
- Phenylalanine metabolism: 1, 1
- Transport, vacuolar membrane: 1, 0
- Transport, ER membrane to nucleus: 1, 0
- Transport, mitochondrion: 1, 0
- Fatty acid degradation: 1, 3

Biomass reaction Biomass production: protein + lipids + 0.4415 (1-3)-beta-D-glucan + 0.0757 AMP + 86.7881 ATP + 0.4068 chitin + 0.0578 CMP + 0.0383 dAMP + 0.0377 dCMP + 0.0377 dGMP + 0.0383 dTMP + 0.093 GMP + 86.7881 H2O + 0.1104 mannan + 0.0032 trehalose + 0.0623 UMP => 86.7881 ADP + biomass + 86.7881 H+ + 86.7881 phosphate